hmgcs1 (ZFIN:ZDB-GENE-040426-1042)
Organism: Danio rerio
Type: Gene Ontology causal activity model

Annotated activities:
- hmgcs1 acts causally upstream of or within oligodendrocyte development [mutant phenotype: PMID 24573296]
- hmgcs1 acts causally upstream of or within erythrocyte development [mutant phenotype: PMID 30987969]
- hmgcs1 acts causally upstream of or within neural crest cell differentiation [mutant phenotype: PMID 28686747]
- hmgcs1 acts causally upstream of or within embryonic viscerocranium morphogenesis [mutant phenotype: PMID 28686747]
Other statements:
- hmgcs1 has no recorded location [no data found: GO_REF:0000015]